Koduru2022 - Lactobacillus plantarum JDM1 (BioModels MODEL2210190007): Valine, leucine and isoleucine degradation
Organism: Lactiplantibacillus plantarum JDM1
11 reactions and 9 genes.

- 3-Methyl-2-oxobutanoate + H+ → 2-methylpropanal + CO2 in the cytosol. 3-methyl-2-oxobutanoate decarboxylase (EC 4.1.1.72), encoded by COBRAProtein12.
- (S)-3-Methyl-2-oxopentanoate + H+ → 2-Methylbutanal + CO2 in the cytosol. 3-methyl-2-oxopentanoate decarboxylase (EC 4.1.1.72), encoded by COBRAProtein12.
- 4-Methyl-2-oxopentanoate + H+ → 3-methylbutanal + CO2 in the cytosol. 4-methyl-2-oxopentanoate decarboxylase (EC 4.1.1.72), encoded by COBRAProtein12.
- Isobutyric acid + NAD+ ⇌ H+ + Isobutyraldehyde + NADH in the cytosol. alcohol dehydrogenase (Isobutanol) (EC 1.1.1.1), encoded by COBRAProtein11 or COBRAProtein22.
- 3-Hydroxy-2-methylpropanoate + NAD+ → 2-Methyl-3-oxopropanoate + H+ + NADH in the cytosol. 3-hydroxyisobutyrate dehydrogenase (EC 1.1.1.31), encoded by COBRAProtein385.
- 4-Methyl-2-oxopentanoate + CoA + NAD+ → CO2 + Isovaleryl_CoA + NADH in the cytosol. 2 oxoisovalerate dehydrogenase acylating 4 methyl 2 oxopentaoate (EC 1.2.1.25), encoded by COBRAProtein43 and COBRAProtein44 and COBRAProtein42 and COBRAProtein41. Closed in the default model.
- 3-Methyl-2-oxobutanoate + CoA + NAD+ → CO2 + Isobutyryl_CoA + NADH in the cytosol. 2 oxoisovalerate dehydrogenase acylating 3 methyl 2 oxobutanoate (EC 1.2.1.25), encoded by COBRAProtein43 and COBRAProtein44 and COBRAProtein42 and COBRAProtein41. Closed in the default model.
- (S)-3-Methyl-2-oxopentanoate + CoA + NAD+ → 2 Methylbutanoyl CoA + CO2 + NADH in the cytosol. 2 oxoisovalerate dehydrogenase acylating 3 methyl 2 oxopentanoate (EC 1.2.1.25), encoded by COBRAProtein43 and COBRAProtein44 and COBRAProtein42 and COBRAProtein41. Closed in the default model.
- 3-Hydroxyisobutyrate + NAD+ → H+ + (S)-Methylmalonate semialdehyde + NADH in the cytosol. 3-hydroxyisobutyrate dehydrogenase (EC 1.1.1.31), encoded by COBRAProtein385.
- L-Glutamate + (S)-Methylmalonate semialdehyde ⇌ L-3-Amino-isobutanoate + 2-Oxoglutarate in the cytosol. beta-aminobutyric transaminase (EC 2.6.1.22), encoded by COBRAProtein19.
- 4-Aminobutanoate + 2-Oxoglutarate → L-Glutamate + Succinic semialdehyde in the cytosol. 4-aminobutyrate transaminase (EC 2.6.1.19), encoded by COBRAProtein19.